Pathway figure: Changes in carbon fixation in photosynthetic organisms pathway genes and metabolites under drought stress during the booting stage
Paper: Integrated transcriptome and metabolome analysis reveals the molecular mechanisms of drought response in Setaria italica during the booting stage. Meihong Huang, et al. BMC Plant Biol. 2026;26(NA). PMC13040915, F6

Caption: Changes in carbon fixation in photosynthetic organisms pathway genes and metabolites under drought stress during the booting stage. The blue and red color blocks represent the FPKM values of DEGs, while the brownish red and purple color blocks represent changes in metabolite content
